KMT5B (lysine methyltransferase 5B)
Homo sapiens, OmniPath curated transcription factor targets

Targets, with the resources that list them (1):
- EID3 (EP300 interacting inhibitor of differentiation 3): SIGNOR; PMID 23720823
